Pathway figure: Figure illustrating cumulative flux index in glycolysis, TCA cycle and electron transport chain in glucose metabolic pathway
Paper: Bioenergetic Failure in Rat Oligodendrocyte Progenitor Cells Treated with Cerebrospinal Fluid Derived from Multiple Sclerosis Patients. Deepali Mathur, et al. Front Cell Neurosci. 2017;11:209. PMC5517784, F5
Automatic matches of the figure's words to Homo sapiens gene names (unchecked): GPI, GAPDH, HADH, CS, MDH2, FH, OGDH
